Nmur1
Organism: Mus musculus
Protein name: Neuromedin-U receptor 1

Ligands in cell-cell communication lists:
- Nms (Neuromedin-S): listed by Baccin 2020, Cain 2020, CellChatDB v2, CellTalkDB, ConnectomeDB2025, LIANA mouse consensus, NicheNet v1, OmniPath ligrecextra, Skelly 2018; NMU signalling; secreted signaling; inferred from the human pair; stimulation; secreted ligand; curators' verdict: not expressed; PMID 29288685, 15635449, 35440625
- Nmu (Neuromedin-U): listed by Baccin 2020, Cain 2020, CellChatDB v2, CellTalkDB, ConnectomeDB2025, LIANA mouse consensus, NicheNet v1, OmniPath ligrecextra, Skelly 2018; NMU signalling; secreted signaling; KEGG: mmu04080; inferred from the human pair; stimulation; secreted ligand; curators' verdict: not expressed; PMID 10894543, 10811630, 10899166, 15292653, 15331768, 35440625
- Agt (Angiotensinogen): listed by NicheNet v1; predicted
- Anxa1 (Annexin A1): listed by NicheNet v1; predicted
- Apln (Apelin): listed by NicheNet v1; predicted
- App (Amyloid-beta precursor protein): listed by NicheNet v1; predicted
- Avp (Vasopressin-neurophysin 2-copeptin): listed by NicheNet v1; predicted
- C3 (Complement C3): listed by NicheNet v1; predicted
- Cck (Cholecystokinin): listed by NicheNet v1; predicted
- Ccl19 (C-C motif chemokine 19): listed by NicheNet v1; predicted
- Ccl20 (C-C motif chemokine 20): listed by NicheNet v1; predicted
- Ccl21a (C-C motif chemokine 21a): listed by NicheNet v1; predicted
- Ccl25 (C-C motif chemokine 25): listed by NicheNet v1; predicted
- Ccl28 (C-C motif chemokine 28): listed by NicheNet v1; predicted
- Ccl5 (C-C motif chemokine 5): listed by NicheNet v1; predicted
- Cort (Cortistatin): listed by NicheNet v1; predicted
- Cxcl1 (Growth-regulated alpha protein): listed by NicheNet v1; predicted
- Cxcl10 (C-X-C motif chemokine 10): listed by NicheNet v1; predicted
- Cxcl11 (C-X-C motif chemokine 11): listed by NicheNet v1; predicted
- Cxcl12 (Stromal cell-derived factor 1): listed by NicheNet v1; predicted
- Cxcl13 (C-X-C motif chemokine 13): listed by NicheNet v1; predicted
- Cxcl16 (C-X-C motif chemokine 16): listed by NicheNet v1; predicted
- Cxcl2 (C-X-C motif chemokine 2): listed by NicheNet v1; predicted
- Cxcl5 (C-X-C motif chemokine 5): listed by NicheNet v1; predicted
- Cxcl9 (C-X-C motif chemokine 9): listed by NicheNet v1; predicted
- Edn1 (Endothelin-1): listed by NicheNet v1; predicted
- Edn2 (Endothelin-2): listed by NicheNet v1; predicted
- Edn3 (Endothelin-3): listed by NicheNet v1; predicted
- F2 (Prothrombin): listed by NicheNet v1; predicted
- Gal (Galanin peptides): listed by NicheNet v1; predicted
- Gast (Gastrin): listed by NicheNet v1; predicted
- Gcg (Pro-glucagon): listed by NicheNet v1; predicted
- Ghrl (Appetite-regulating hormone): listed by NicheNet v1; predicted
- Gm13306: listed by NicheNet v1; predicted
- Gnrh1 (Progonadoliberin-1): listed by NicheNet v1; predicted
- Grp (Gastrin-releasing peptide): listed by NicheNet v1; predicted
- Hc: listed by NicheNet v1; predicted
- Hcrt (Hypocretin neuropeptide precursor): listed by NicheNet v1; predicted
- Hebp1 (Heme-binding protein 1): listed by NicheNet v1; predicted
- Insl5 (Insulin-like peptide INSL5): listed by NicheNet v1; predicted
- Kiss1 (Metastasis-suppressor KiSS-1): listed by NicheNet v1; predicted
- Kng1 (Kininogen-1): listed by NicheNet v1; predicted
- Nmb (Neuromedin-B): listed by NicheNet v1; predicted
- Npb (Neuropeptide B): listed by NicheNet v1; predicted
- Npff (Pro-FMRFamide-related neuropeptide FF): listed by NicheNet v1; predicted
- Nps (Neuropeptide S): listed by NicheNet v1; predicted
- Npw: listed by NicheNet v1; predicted
- Npy (Pro-neuropeptide Y): listed by NicheNet v1; predicted
- Nts (Neurotensin/neuromedin N): listed by NicheNet v1; predicted
- Oxt (Oxytocin-neurophysin 1): listed by NicheNet v1; predicted
- Pdyn (Proenkephalin-B): listed by NicheNet v1; predicted
- Penk (Proenkephalin-A): listed by NicheNet v1; predicted
- Pf4 (Platelet factor 4): listed by NicheNet v1; predicted
- Pmch (Pro-MCH): listed by NicheNet v1; predicted
- Pnoc (Prepronociceptin): listed by NicheNet v1; predicted
- Pomc (Pro-opiomelanocortin): listed by NicheNet v1; predicted
- Ppbp: listed by NicheNet v1; predicted
- Ppy (Pancreatic polypeptide prohormone): listed by NicheNet v1; predicted
- Prok1 (Prokineticin-1): listed by NicheNet v1; predicted
- Prok2 (Prokineticin-2): listed by NicheNet v1; predicted
- Pyy (Peptide YY): listed by NicheNet v1; predicted
- Qrfp (Orexigenic neuropeptide QRFP): listed by NicheNet v1; predicted
- Rln3 (Relaxin-3): listed by NicheNet v1; predicted
- Saa1 (Serum amyloid A-1 protein): listed by NicheNet v1; predicted
- Sst (Somatostatin): listed by NicheNet v1; predicted
- Tac1 (Protachykinin-1): listed by NicheNet v1; predicted
- Tac2: listed by NicheNet v1; predicted
- Trh (Pro-thyrotropin-releasing hormone): listed by NicheNet v1; predicted
- Uts2 (Urotensin-2): listed by NicheNet v1; predicted
- Uts2b (Urotensin-2B): listed by NicheNet v1; predicted
- Xcl1 (Lymphotactin): listed by NicheNet v1; predicted